MNXR160039: O-antigen group O:56 polymerase yielding a short O antigen length (15 repeat units)

Reaction: Periplasmic O antigen group O:56 polysaccharide with a short chain length (15 repeat units) + 4 undecaprenyl diphosphate = 5 Periplasmic O antigen group O:56 repeat unit on undecaprenyl diphosphate carrier
Not balanced or not checked.

The same reaction in each source database:
- BiGG OA56PST (O-antigen group O:56 polymerase yielding a short O antigen length (15 repeat units)): 4 Undecaprenyl diphosphate + Periplasmic O antigen group O:56 polysaccharide with a short chain length (15 repeat units) = 5 Periplasmic O antigen group O:56  repeat unit on undecaprenyl diphosphate carrier
